Ortholog: diphthamide biosynthesis protein 2
KEGG ortholog K17866
Symbol: DPH2

[Diseases]
Developmental delay with short stature, dysmorphic facial features, and sparse hair (H02368)

[Functional classification]
KEGG Orthology (KO) > Brite Hierarchies > Protein families: genetic information processing > Translation factors
Translation factors > Eukaryotic type > Elongation factors > Elongation associated factors

[Genes in model organisms]
Homo sapiens (human): DPH2
Mus musculus (house mouse): Dph2
Drosophila melanogaster (fruit fly): Dph2
Caenorhabditis elegans (nematode): dph-2
Saccharomyces cerevisiae (budding yeast): DPH2
Arabidopsis thaliana (thale cress): AT3G59630
Rattus norvegicus (rat): Dph2
Danio rerio (zebrafish): dph2
Schizosaccharomyces pombe (fission yeast): dph2
Oryza sativa japonica (Japanese rice): 4350247

[Cross-references]
COG: COG1736

[References]
Fichtner L et al. Elongator's toxin-target (TOT) function is nuclear localization sequence dependent and suppressed by post-translational modification. Mol Microbiol 49:1297-307 (2003) doi:10.1046/j.1365-2958.2003.03632.x
Liu S et al. Identification of the proteins required for biosynthesis of diphthamide, the target of bacterial ADP-ribosylating toxins on translation elongation factor 2. Mol Cell Biol 24:9487-97 (2004) doi:10.1128/MCB.24.21.9487-9497.2004
